# L-carnitine:[Co(I) quaternary-amine-specific corrinoid protein] Co-methyltransferase
KEGG reaction R12930

Equation:
L-Carnitine + Co(I) corrinoid protein <=> Methyl-Co(III) corrinoid protein + L-Norcarnitine

Compounds:
L-Carnitine (C00318, C7H15NO3)
Methyl-Co(III) corrinoid protein (C06020, C20H3CoN4R21)
Co(I) corrinoid protein (C06021, C19CoN4R21)
L-Norcarnitine (C22426, C6H13NO3)

Enzymes:
L-carnitine---corrinoid protein Co-methyltransferase (EC 2.1.1.383)

Cross-references:
RHEA: 69387
